Type: synthetic organic, approved drug

Targets:
- epidermal growth factor receptor [EGFR] (inhibitor, inhibition; pIC50 10.0; human; PMID 33986687)
- epidermal growth factor receptor [EGFR] (inhibitor, inhibition; pIC50 7.7; human; PMID 33986687)
- epidermal growth factor receptor [EGFR] (inhibitor, inhibition; pIC50 9.1; human; PMID 33986687)

Ligand: SH-1028